Reaction: NADH (MNXM10) + H(+) (MNXM1) + all-trans-antheraxanthin (MNXM586) + O2 (MNXM735438) = all-trans-violaxanthin (MNXM738452) + NAD(+) (MNXM8) + H2O (WATER)
Mass and charge balanced.
Compounds:
- NADH (MNXM10; chebi:57945), C21H27N7O14P2, charge -2, SMILES NC(=O)C1=CN([C@@H]2O[C@H](COP(=O)([O-])OP(=O)([O-])OC[C@H]3O[C@@H](N4C=NC5=C4N=CN=C5N)[C@H](O)[C@@H]3O)[C@@H](O)[C@H]2O)C=CC1
- H(+) (MNXM1; mnx:PROTON), H, charge 1, SMILES [H+]
- all-trans-antheraxanthin (MNXM586; chebi:27867), C40H56O3, charge 0, SMILES CC1=C(/C=C/C(C)=C/C=C/C(C)=C/C=C/C=C(C)/C=C/C=C(C)/C=C/[C@@]23O[C@]2(C)C[C@@H](O)CC3(C)C)C(C)(C)C[C@H](O)C1
- O2 (MNXM735438; chebi:15379), O2, charge 0, SMILES O=O
- all-trans-violaxanthin (MNXM738452; chebi:35288), C40H56O4, charge 0, SMILES CC(/C=C/C=C(C)/C=C/[C@@]12O[C@]1(C)C[C@@H](O)CC2(C)C)=C\C=C\C=C(C)\C=C\C=C(C)\C=C\[C@@]12O[C@]1(C)C[C@@H](O)CC2(C)C
- NAD(+) (MNXM8; chebi:57540), C21H26N7O14P2, charge -1, SMILES NC(=O)C1=CC=C[N+]([C@@H]2O[C@H](COP(=O)([O-])OP(=O)([O-])OC[C@H]3O[C@@H](N4C=NC5=C4N=CN=C5N)[C@H](O)[C@@H]3O)[C@@H](O)[C@H]2O)=C1
- H2O (WATER; mnx:WATER), H2O, charge 0, SMILES [H]O[H]

The same reaction in each source database:
- ModelSEED: NADH + O2 + H+ + Antheraxanthin = H2O + NAD + Violaxanthin

Names: zeaxanthin,NADH:oxygen oxidoreductase; R06947; Zea-epoxidase; antheraxanthin epoxidase; zeaxanthin,NAD(P)H:oxygen oxidoreductase; RXN-7979.d.metaexp.NAD_NADH; RXN-7979.e.maizeexp.NAD_NADH
EC numbers: 1.14.13.90 (Transferred entry: 1.14.15.21)
Source identifiers: ModelSEED rxn04756, ModelSEED rxn24547, ModelSEED rxn38448
MetaNetX MNXR134765
